cyclin e destruction pathway
Signed pathway graph from BioCarta. Organism: Homo sapiens.

- CDK2 activates or gives rise to (+) CCNE1
- E2F1 is released or formed from RB/E2F-1
- FBW7/SKP1/CUL1/CDC34 promotes (+) protein ubiquitination (process)
- E2F-1/DP-1 is a complex of TFDP1, E2F1
- E2F-1/DP-1 activates transcription of (+) CCNE1
- CCNE1 promotes (+) protein ubiquitination (process)
- Cyclin E/CDK2 is a complex of CDK2, CCNE1
- RB1 is released or formed from Cyclin E/CDK2, RB/E2F-1
- ubiquitin/CYCLIN E promotes (+) protein ubiquitination (process)

Genes (8): CCNE1, CDC34, CDK2, CUL1, E2F1, RB1, SKP1, TFDP1